The MHC II Receptor (MHC2R) Family (TC 9.A.75)
==============================================

Transporter Classification Database family. Class 9: Incompletely Characterized Transport Systems; subclass 9.A: Recognized transporters of unknown biochemical mechanism. 4 transport systems.

9.A.75.1.1  The MHCII complex of three proteins, DQ alpha-1, DQ beta-1 (which form a heterodimer) and a CD75 homotrimer that together form a nanomer with 3 copies of the MHCII dimer. It transports antigenic peptides to the cell surface (Wosen et al. 2018). The structure, topology, and dynamics of membrane-inserted polypeptides and lipids have been examined by solid-state NMR spectroscopy, specifically with respect to the transmembrane domains of the DQ Beta-1 subunit of the MHC II receptor and the COP I protein, p24 (Salnikov et al. 2019).
Example: MHC II complex of Homo sapiens
Substrates: peptide
Proteins: HLA-DQA1 (P01909) - HLA class II histocompatibility antigen, DQ alpha 1 chain - Homo sapiens (Human) - 1 TMS - Cell membrane / Single-pass type I membrane protein; HLA-DQB1 (P01920) - HLA class II histocompatibility antigen, DQ beta 1 chain - Homo sapiens (Human) - 2 TMS; CD74 (P04233) - HLA class II histocompatibility antigen gamma chain - Homo sapiens (Human) - 1 TMS
Structures: 1JK8, 1S9V, 2NNA, 4GG6, 4OZF, 4OZG, 4OZH, 4OZI, 5KSA, 5KSB, 5KSU, 5KSV, 6MFF, 6MFG, 6U3M, 6U3N, 1UVQ, 1A6A, 1ICF, 1IIE, 1L3H, 1MUJ, 3PDO, 3PGC, 3PGD, 3QXA, 3QXD, 4AEN, 4AH2, 4X5W

9.A.75.1.2  HLA class I histocompatibility antigen, HLA-A (HLAA), of 365 aas and 1 C-terminal TMS (Saunders and van Endert 2011). It acts with beta-2 (β-2) microglobulin B2M (P61769). There are many HLA antigens (HLAA, B, C, E, F and G, all homologous to each other and of 338 to 366 aas in length with a C-terminal TMS. Tapasin (TAPA, TABBP, NGS17 of 448 aas) is a necessary accessory protein for proper presentation of peptide antigens (Sadegh-Nasseri et al. 2008). A charged amino acyl residue in the transmembrane/cytoplasmic region of tapasin influences MHC class I assembly and maturation (Petersen et al. 2005). The human specific poxvirus molluscum contagiosum virus (MCV) has developed robust immune evasion strategies (Harvey et al. 2019). MCV-encoded MC80 can disrupt MHC-I antigen presentation in human and mouse cells. MC80 shares moderate sequence-similarity with MHC-I, and it associates with components of the peptide-loading complex. Expression of MC80 results in ER-retention of host MHC-I and thereby reduced cell surface presentation. MC80 accomplishes this by engaging tapasin via its luminal domain, targeting it for ubiquitination and ER-associated degradation in a process dependent on the MC80 transmembrane region and cytoplasmic tail. Tapasin degradation is accompanied by a loss of TAP, which limits MHC-I access to cytosolic peptides (Harvey et al. 2019).
Example: HLA-A of Homo sapiens
Substrates: peptide
Proteins: HLA-A (P04439) - HLA class I histocompatibility antigen, A alpha chain - Homo sapiens (Human) - 1 TMS; B2M (P61769) - Beta-2-microglobulin - Homo sapiens (Human); TAPBP (O15533) - Tapasin - Homo sapiens (Human); AZT86245.1 - Homo sapiens
Structures: 3F8U, 6ENY, 1AKJ, 1AO7, 1AQD, 1B0G, 1B0R, 1BD2, 1DUY, 1DUZ, 1EEY, 1EEZ, 1HHG, 1HHH, 1HHI, 1HHJ, 1HHK, 1HLA, 1HSB, 1I1F, 1I1Y, 1I4F, 1I7R, 1I7T, 1I7U, 1IM3, 1JF1, 1JHT, 1LP9, 1OGA, 1P7Q, 1Q94, 1QEW, 1QR1, 1QRN, 1QSE, 1QSF, 1QVO, 1S8D, 1S9W, 1S9X, 1S9Y, 1T1W, 1T1X, 1T1Y, 1T1Z, 1T20, 1T21, 1T22, 1TMC, 1TVB, 1TVH, 1W72, 1X7Q, 2AV1, 2AV7, 2BCK, 2BNQ, 2BNR, 2C7U, 2CLR, 2F53, 2F54, 2GIT, 2GJ6, 2GT9, 2GTW, 2GTZ, 2GUO, 2HLA, 2HN7, 2J8U, 2JCC, 2P5E, 2P5W, 2PYE, 2UWE, 2V2W, 2V2X, 2VLJ, 2VLK, 2VLL, 2VLR, 2X4N, 2X4O, 2X4P, 2X4Q, 2X4R, 2X4S, 2X4T, 2X4U, 2X70, 2XPG, 3BGM, 3BH8, 3BH9, 3BHB, 3BO8, 3D25, 3D39, 3D3V, 3FQN, 3FQR, 3FQT, 3FQU, 3FQW, 3FQX, 3FT2, 3FT3, 3FT4, 3GIV, 3GJF, 3GSN, 3GSO, 3GSQ, 3GSR, 3GSU, 3GSV, 3GSW, 3GSX, 3H7B, 3H9H, 3H9S, 3HAE, 3HLA, 3HPJ, 3I6G, 3I6K, 3I6L, 3IXA, 3KLA, 3MGO, 3MGT, 3MR9, 3MRB, 3MRC, 3MRD, 3MRF, 3MRG, 3MRH, 3MRI, 3MRJ, 3MRK, 3MRL, 3MRM, 3MRN, 3MRO, 3MRP, 3MRQ, 3MRR, 3MYJ, 3NFN, 3O3A, 3O3B, 3O3D, 3O3E, 3PWJ, 3PWL, 3PWN, 3PWP, 3QDG, 3QDJ, 3QDM, 3QEQ, 3QFD, 3QFJ, 3QZW, 3REW, 3RL1, 3RL2, 3UTQ, 3UTS, 3UTT, 3V5D, 3V5H, 3V5K, 3VXM, 3VXN, 3VXO, 3VXP, 3VXR, 3VXS, 3VXU, 3W0W, 3WL9, 3WLB, 4E5X, 4EMZ, 4EN2, 4EUP, 4F7M, 4F7P, 4F7T, 4FTV, 4GKN, 4GKS, 4HWZ, 4HX1, 4I48, 4I4W, 4JFD, 4JFE, 4JFF, 4JFO, 4JFP, 4JFQ, 4K7F, 4L29, 4L3C, 4L3E, 4MJ5, 4MJ6, 4MNQ, 4N8V, 4NNX, 4NNY, 4NO0, 4NO2, 4NO3, 4NO5, 4NQV, 4NQX, 4OV5, 4QOK, 4U6X, 4U6Y, 4UQ2, 4UQ3, 4WJ5, 4WU5, 4WU7, 4WUU, 5BRZ, 5BS0, 5C07, 5C08, 5C09, 5C0A, 5C0B, 5C0C, 5C0D, 5C0E, 5C0F, 5C0G, 5C0I, 5C0J, 5D2L, 5D2N, 5D9S, 5DDH, 5E00, 5E6I, 5E9D, 5ENW, 5EOT, 5EU3, 5EU4, 5EU5, 5EU6, 5EUO, 5F7D, 5F9J, 5FA3, 5FA4, 5FDW, 5GRD, 5GRG, 5GSD, 5HGA, 5HGB, 5HGD, 5HGH, 5HHM, 5HHN, 5HHO, 5HHP, 5HHQ, 5HYJ, 5IRO, 5ISZ, 5JHD, 5JZI, 5MEN, 5MEO, 5MEP, 5MEQ, 5MER, 5N1Y, 5N6B, 5NHT, 5NME, 5NMF, 5NMG, 5NMH, 5NMK, 5NQK, 5SWQ, 5TEZ, 5W1W, 5WJL, 5WJN, 5WKF, 5WKH, 5WSH, 5WWI, 5WWJ, 5WWU, 5WXC, 5WXD, 5XOV, 5YXN, 5YXU, 6AM5, 6AMT, 6AMU, 6APN, 6AT9, 6D78, 6D7G, 6DKP, 6E1I, 6EI2, 6EQA, 6EQB, 6EWA, 6EWC, 6EWO, 6G3J, 6G3K, 6ID4, 6J1W, 6J29, 6J2A, 6JOZ, 6JP3, 6MPP, 6NCA, 6O9B, 6O9C, 6OPD, 6PBH, 6PTB, 6PTE, 6Q3K, 6Q3S, 6R2L, 6RP9, 6RPA, 6RPB, 6RSY, 6SS7, 6SS8, 6SS9, 6SSA, 1A1M, 1A1N, 1A1O, 1A6Z, 1A9B, 1A9E, 1AGB, 1AGC, 1AGD, 1AGE, 1AGF, 1C16, 1CE6, 1CG9, 1DE4, 1E27, 1E28, 1EFX, 1EXU, 1GZP, 1GZQ, 1HSA, 1IM9, 1JGD, 1JGE, 1JNJ, 1K5N, 1KPR, 1KTL, 1LDS, 1M05, 1M6O, 1MHE, 1MI5, 1N2R, 1OF2, 1OGT, 1ONQ, 1PY4, 1QLF, 1QQD, 1R3H, 1SYS, 1SYV, 1UQS, 1UXS

9.A.75.1.3  Additional subunits of human HLA complexes including HLA-A (HLAA, 365 aas, P04439), HLA-B (HLAB, 203 aas, P01889), HLA-C (HLAC, 366 aas, P10321), and HLA_E (HLAE, 358 aas, P13747), all with two TMSs, N- and C-terminal.
Example: HLA complex subunits with names similar but sequences dissimilar to/from those listed under TC#s 9.A.75.1.1 and 9.A.75.1.2 of Homo sapiens
Proteins: HLA-A (P04439) - HLA class I histocompatibility antigen, A alpha chain - Homo sapiens (Human) - 1 TMS; HLA-B (P01889) - HLA class I histocompatibility antigen, B alpha chain - Homo sapiens (Human) - 1 TMS - Cell membrane / Single-pass type I membrane protein; HLA-C (P10321) - HLA class I histocompatibility antigen, C alpha chain - Homo sapiens (Human) - 1 TMS; HLA-E (P13747) - HLA class I histocompatibility antigen, alpha chain E - Homo sapiens (Human) - 1 TMS
Structures: 1AKJ, 1AO7, 1AQD, 1B0G, 1B0R, 1BD2, 1DUY, 1DUZ, 1EEY, 1EEZ, 1HHG, 1HHH, 1HHI, 1HHJ, 1HHK, 1HLA, 1HSB, 1I1F, 1I1Y, 1I4F, 1I7R, 1I7T, 1I7U, 1IM3, 1JF1, 1JHT, 1LP9, 1OGA, 1P7Q, 1Q94, 1QEW, 1QR1, 1QRN, 1QSE, 1QSF, 1QVO, 1S8D, 1S9W, 1S9X, 1S9Y, 1T1W, 1T1X, 1T1Y, 1T1Z, 1T20, 1T21, 1T22, 1TMC, 1TVB, 1TVH, 1W72, 1X7Q, 2AV1, 2AV7, 2BCK, 2BNQ, 2BNR, 2C7U, 2CLR, 2F53, 2F54, 2GIT, 2GJ6, 2GT9, 2GTW, 2GTZ, 2GUO, 2HLA, 2HN7, 2J8U, 2JCC, 2P5E, 2P5W, 2PYE, 2UWE, 2V2W, 2V2X, 2VLJ, 2VLK, 2VLL, 2VLR, 2X4N, 2X4O, 2X4P, 2X4Q, 2X4R, 2X4S, 2X4T, 2X4U, 2X70, 2XPG, 3BGM, 3BH8, 3BH9, 3BHB, 3BO8, 3D25, 3D39, 3D3V, 3FQN, 3FQR, 3FQT, 3FQU, 3FQW, 3FQX, 3FT2, 3FT3, 3FT4, 3GIV, 3GJF, 3GSN, 3GSO, 3GSQ, 3GSR, 3GSU, 3GSV, 3GSW, 3GSX, 3H7B, 3H9H, 3H9S, 3HAE, 3HLA, 3HPJ, 3I6G, 3I6K, 3I6L, 3IXA, 3KLA, 3MGO, 3MGT, 3MR9, 3MRB, 3MRC, 3MRD, 3MRF, 3MRG, 3MRH, 3MRI, 3MRJ, 3MRK, 3MRL, 3MRM, 3MRN, 3MRO, 3MRP, 3MRQ, 3MRR, 3MYJ, 3NFN, 3O3A, 3O3B, 3O3D, 3O3E, 3PWJ, 3PWL, 3PWN, 3PWP, 3QDG, 3QDJ, 3QDM, 3QEQ, 3QFD, 3QFJ, 3QZW, 3REW, 3RL1, 3RL2, 3UTQ, 3UTS, 3UTT, 3V5D, 3V5H, 3V5K, 3VXM, 3VXN, 3VXO, 3VXP, 3VXR, 3VXS, 3VXU, 3W0W, 3WL9, 3WLB, 4E5X, 4EMZ, 4EN2, 4EUP, 4F7M, 4F7P, 4F7T, 4FTV, 4GKN, 4GKS, 4HWZ, 4HX1, 4I48, 4I4W, 4JFD, 4JFE, 4JFF, 4JFO, 4JFP, 4JFQ, 4K7F, 4L29, 4L3C, 4L3E, 4MJ5, 4MJ6, 4MNQ, 4N8V, 4NNX, 4NNY, 4NO0, 4NO2, 4NO3, 4NO5, 4NQV, 4NQX, 4OV5, 4QOK, 4U6X, 4U6Y, 4UQ2, 4UQ3, 4WJ5, 4WU5, 4WU7, 4WUU, 5BRZ, 5BS0, 5C07, 5C08, 5C09, 5C0A, 5C0B, 5C0C, 5C0D, 5C0E, 5C0F, 5C0G, 5C0I, 5C0J, 5D2L, 5D2N, 5D9S, 5DDH, 5E00, 5E6I, 5E9D, 5ENW, 5EOT, 5EU3, 5EU4, 5EU5, 5EU6, 5EUO, 5F7D, 5F9J, 5FA3, 5FA4, 5FDW, 5GRD, 5GRG, 5GSD, 5HGA, 5HGB, 5HGD, 5HGH, 5HHM, 5HHN, 5HHO, 5HHP, 5HHQ, 5HYJ, 5IRO, 5ISZ, 5JHD, 5JZI, 5MEN, 5MEO, 5MEP, 5MEQ, 5MER, 5N1Y, 5N6B, 5NHT, 5NME, 5NMF, 5NMG, 5NMH, 5NMK, 5NQK, 5SWQ, 5TEZ, 5W1W, 5WJL, 5WJN, 5WKF, 5WKH, 5WSH, 5WWI, 5WWJ, 5WWU, 5WXC, 5WXD, 5XOV, 5YXN, 5YXU, 6AM5, 6AMT, 6AMU, 6APN, 6AT9, 6D78, 6D7G, 6DKP, 6E1I, 6EI2, 6ENY, 6EQA, 6EQB, 6EWA, 6EWC, 6EWO, 6G3J, 6G3K, 6ID4, 6J1W, 6J29, 6J2A, 6JOZ, 6JP3, 6MPP, 6NCA, 6O9B, 6O9C, 6OPD, 6PBH, 6PTB, 6PTE, 6Q3K, 6Q3S, 6R2L, 6RP9, 6RPA, 6RPB, 6RSY, 6SS7, 6SS8, 6SS9, 6SSA

9.A.75.1.4  The neonatal Fc receptor (FcRn), subunit p51 of 365 aas and one C-terminal TMS possibly with one N-terminal TMS as well. Early floral colonization affects intestinal immunoglobulin G uptake in piglets, which may be mediated by the NF-kappaB-FcRn pathway, with FcRn as the actual transmembrane carrier (Peng et al. 2023).
Example: FcRn of Homo sapiens
Substrates: protein
Protein: FCGRT (P55899) - IgG receptor FcRn large subunit p51 - Homo sapiens (Human) - 1 TMS - Cell membrane / Single-pass type I membrane protein